Relations of Homo sapiens MEG8 in Comparative Toxicogenomics Database, through Pathway Commons
Gene-to-gene relations here were derived automatically, often by joining two papers through a shared chemical. They need not mean that one gene acts on the other.

MEG8 changes the state of SMAD2 [PMID 38282657]; SMAD3 [PMID 38282657].
MEG8 controls expression of ACTA2 [PMID 38282657]; ATF3 [PMID 38282657]; CELF2 [PMID 38282657]; CPEB4 [PMID 38282657]; EDEM3 [PMID 38282657]; FN1 [PMID 38282657]; LAMA1 [PMID 38282657]; MIR377 [PMID 38282657]; MIR379 [PMID 38282657]; MIR494 [PMID 38282657]; MIR495 [PMID 38282657].
MEG8 has its expression controlled by TGFB1 [PMID 38282657].
MEG8 is affected by aconitic acid [PMID 38282657]; aflatoxin B1 [PMID 30157460]; benzo[a]pyrene [PMID 27901495]; butanal [PMID 26079696]; methylisothiazolinone [PMID 31629900]; propanal [PMID 26079696]; valproic acid [PMID 29154799].